Signed signalling graph, receptors to effectors. Organism: Homo sapiens.

- SMAD6 (any of SMAD6, SMAD7) inhibits (-) SMAD2
- LEFTY1 (any of LEFTY1, LEFTY2) inhibits (-) NODAL; TGFB1
- BAMBI inhibits (-) TGFBR2 TGFBR1; TGFBR1
- TGFBR1 activates (+) SMAD2
- ACVR1C (any of ACVR1C, ACVR1B) activates (+) SMAD2
- SMAD2 (any of SMAD2, SMAD3) activates (+) SMAD4
- SMAD4 activates (+) Transcription regulation
- THBS1 inhibits (-) LTBP1
- LTBP1 inhibits (-) TGFB1
- CUL1 SKP1 RBX1 inhibits (-) SMAD2
- FST inhibits (-) INHBA
- INHBA (any of INHBA, INHBB, INHBC, INHBE) activates (+) ACVR2A
- INHBA (any of INHBA, INHBB, INHBC, INHBE) inhibits (-) NODAL; TGFB1
- NODAL activates (+) ACVR2A
- ZFYVE9 (any of ZFYVE9, ZFYVE16) activates (+) SMAD2
- DCN inhibits (-) TGFB1
- TGFB1 (any of TGFB1, TGFB2, TGFB3) activates (+) TGFBR2; TGFBR2 TGFBR1
- TGFBR2 activates (+) PPP2CA; RHOA
- RHOA activates (+) ROCK1
- ROCK1 activates (+) Apoptosis
- PPP2CA (any of PPP2CA, PPP2CB, PPP2R1A, PPP2R1B) activates (+) RPS6KB1
- RPS6KB1 (any of RPS6KB1, RPS6KB2) activates (+) Apoptosis
- TNF activates (+) SMAD6 SMURF1
- IFNG activates (+) SMAD6 SMURF1
- SMAD6 SMURF1 (any of SMAD6, SMAD7, SMURF1, SMURF2) inhibits (-) SMAD2; TGFBR2 TGFBR1; SMAD1
- TGFBR2 TGFBR1 activates (+) Apoptosis
- SMAD4 activates (+) SP1 CREBBP; TFDP1 E2F4 RBL1
- TFDP1 E2F4 RBL1 (any of TFDP1, E2F4, E2F5, RBL1) inhibits (-) MYC
- MYC inhibits (-) CDKN2B
- SP1 CREBBP (any of SP1, CREBBP, EP300) activates (+) CDKN2B
- CDKN2B activates (+) Cell cycle
- NOG inhibits (-) GDF7
- CHRD inhibits (-) GDF7
- GDF7 (any of GDF7, AMH, BMP8A, GDF6, BMP2, BMP4, BMP5, BMP6, BMP7, BMP8B, GDF5) activates (+) AMHR2
- BAMBI inhibits (-) BMPR1A
- BMPR1A (any of BMPR1A, BMPR1B, ACVR1) activates (+) SMAD1
- SMAD1 (any of SMAD1, SMAD5, SMAD9) activates (+) SMAD4
- BAMBI inhibits (-) ACVR1
- ACVR1 (any of ACVR1, ACVR1B) activates (+) SMAD2

Genes (73): ACVR1, ACVR1B, ACVR1C, ACVR2A, ACVR2B, AMH, AMHR2, BAMBI, BMP2, BMP4, BMP5, BMP6, BMP7, BMP8A, BMP8B, BMPR1A, BMPR1B, BMPR2, CDKN2B, CHRD, CREBBP, CUL1, DCN, E2F4, E2F5, EP300, FST, GDF5, GDF6, GDF7, IFNG, INHBA, INHBB, INHBC, INHBE, LEFTY1, LEFTY2, LTBP1, MYC, NODAL, NOG, PPP2CA, PPP2CB, PPP2R1A, PPP2R1B, RBL1, RBX1, RHOA, ROCK1, RPS6KB1, RPS6KB2, SKP1, SMAD1, SMAD2, SMAD3, SMAD4, SMAD5, SMAD6, SMAD7, SMAD9, SMURF1, SMURF2, SP1, TFDP1, TGFB1, TGFB2, TGFB3, TGFBR1, TGFBR2, THBS1, TNF, ZFYVE16, ZFYVE9

Pathway: TGF-beta signaling pathway